flavodoxin:NADP+ oxidoreductase
KEGG reaction R11485

## Equation
Reduced flavodoxin + NADP+ <=> Oxidized flavodoxin + NADPH + H+

## Compounds
NADPH (C00005, C21H30N7O17P3)
NADP+ (C00006, C21H29N7O17P3)
H+ (C00080, H)
Reduced flavodoxin (C02745)
Oxidized flavodoxin (C02869)

## Enzymes
flavodoxin---NADP+ reductase (EC 1.19.1.1)

## Cross-references
RHEA: 50759
